7-methyl-5-(1-((3-(trifluoromethyl)phenyl)acetyl)-2,3-dihydro-1H-indol-5-yl)-7H-pyrrolo(2,3-d)pyrimidin-4-amine
Rattus norvegicus, Comparative Toxicogenomics Database, MeSH C576403

7-methyl-5-(1-((3-(trifluoromethyl)phenyl)acetyl)-2,3-dihydro-1H-indol-5-yl)-7H-pyrrolo(2,3-d)pyrimidin-4-amine results in decreased expression of protein:
- Atf4 (PMID 37955688)
- Sesn2 (PMID 32740777)

7-methyl-5-(1-((3-(trifluoromethyl)phenyl)acetyl)-2,3-dihydro-1H-indol-5-yl)-7H-pyrrolo(2,3-d)pyrimidin-4-amine results in decreased phosphorylation of protein:
- Eif2ak3 (PMID 32740777)
- Eif2s1 (PMID 37955688)

7-methyl-5-(1-((3-(trifluoromethyl)phenyl)acetyl)-2,3-dihydro-1H-indol-5-yl)-7H-pyrrolo(2,3-d)pyrimidin-4-amine results in decreased activity of protein:
- Eif2ak3 (PMID 33137417)

Interactions in context:
- 7-methyl-5-(1-((3-(trifluoromethyl)phenyl)acetyl)-2,3-dihydro-1H-indol-5-yl)-7H-pyrrolo(2,3-d)pyrimidin-4-amine inhibits the reaction [Rotenone results in decreased expression of ADIPOQ protein] (PMID 33137417)
- 7-methyl-5-(1-((3-(trifluoromethyl)phenyl)acetyl)-2,3-dihydro-1H-indol-5-yl)-7H-pyrrolo(2,3-d)pyrimidin-4-amine inhibits the reaction [perfluorooctane sulfonic acid results in increased expression of ATF4 protein] (PMID 37955688)
- 7-methyl-5-(1-((3-(trifluoromethyl)phenyl)acetyl)-2,3-dihydro-1H-indol-5-yl)-7H-pyrrolo(2,3-d)pyrimidin-4-amine inhibits the reaction [Rotenone results in increased expression of CASP12 protein modified form] (PMID 33137417)
- 7-methyl-5-(1-((3-(trifluoromethyl)phenyl)acetyl)-2,3-dihydro-1H-indol-5-yl)-7H-pyrrolo(2,3-d)pyrimidin-4-amine inhibits the reaction [perfluorooctane sulfonic acid results in increased cleavage of CASP3 protein] (PMID 37955688)
- 7-methyl-5-(1-((3-(trifluoromethyl)phenyl)acetyl)-2,3-dihydro-1H-indol-5-yl)-7H-pyrrolo(2,3-d)pyrimidin-4-amine promotes the reaction [Dibutyl Phthalate results in increased activity of CASP3 protein] (PMID 30910607)
- 7-methyl-5-(1-((3-(trifluoromethyl)phenyl)acetyl)-2,3-dihydro-1H-indol-5-yl)-7H-pyrrolo(2,3-d)pyrimidin-4-amine promotes the reaction [Dibutyl Phthalate results in increased activity of CASP9 protein] (PMID 30910607)
- 7-methyl-5-(1-((3-(trifluoromethyl)phenyl)acetyl)-2,3-dihydro-1H-indol-5-yl)-7H-pyrrolo(2,3-d)pyrimidin-4-amine promotes the reaction [Dibutyl Phthalate results in decreased expression of COX4I1 protein] (PMID 30910607)
- 7-methyl-5-(1-((3-(trifluoromethyl)phenyl)acetyl)-2,3-dihydro-1H-indol-5-yl)-7H-pyrrolo(2,3-d)pyrimidin-4-amine inhibits the reaction [perfluorooctane sulfonic acid results in increased expression of DDIT3 protein] (PMID 37955688)
- 7-methyl-5-(1-((3-(trifluoromethyl)phenyl)acetyl)-2,3-dihydro-1H-indol-5-yl)-7H-pyrrolo(2,3-d)pyrimidin-4-amine inhibits the reaction [Rotenone results in increased expression of DDIT3 protein] (PMID 33137417)
- 7-methyl-5-(1-((3-(trifluoromethyl)phenyl)acetyl)-2,3-dihydro-1H-indol-5-yl)-7H-pyrrolo(2,3-d)pyrimidin-4-amine inhibits the reaction [Rotenone results in increased phosphorylation of EIF2AK3 protein] (PMID 33137417)
- 7-methyl-5-(1-((3-(trifluoromethyl)phenyl)acetyl)-2,3-dihydro-1H-indol-5-yl)-7H-pyrrolo(2,3-d)pyrimidin-4-amine inhibits the reaction [Tunicamycin results in increased phosphorylation of EIF2AK3 protein] (PMID 32740777)
- 7-methyl-5-(1-((3-(trifluoromethyl)phenyl)acetyl)-2,3-dihydro-1H-indol-5-yl)-7H-pyrrolo(2,3-d)pyrimidin-4-amine inhibits the reaction [perfluorooctane sulfonic acid results in increased phosphorylation of EIF2S1 protein] (PMID 37955688)
- 7-methyl-5-(1-((3-(trifluoromethyl)phenyl)acetyl)-2,3-dihydro-1H-indol-5-yl)-7H-pyrrolo(2,3-d)pyrimidin-4-amine inhibits the reaction [Rotenone results in increased phosphorylation of EIF2S1 protein] (PMID 33137417)
- 7-methyl-5-(1-((3-(trifluoromethyl)phenyl)acetyl)-2,3-dihydro-1H-indol-5-yl)-7H-pyrrolo(2,3-d)pyrimidin-4-amine inhibits the reaction [perfluorooctane sulfonic acid results in increased cleavage of GSDME protein] (PMID 37955688)
- 7-methyl-5-(1-((3-(trifluoromethyl)phenyl)acetyl)-2,3-dihydro-1H-indol-5-yl)-7H-pyrrolo(2,3-d)pyrimidin-4-amine inhibits the reaction [perfluorooctane sulfonic acid results in increased expression of GSDME protein] (PMID 37955688)
- 7-methyl-5-(1-((3-(trifluoromethyl)phenyl)acetyl)-2,3-dihydro-1H-indol-5-yl)-7H-pyrrolo(2,3-d)pyrimidin-4-amine inhibits the reaction [Dibutyl Phthalate results in increased expression of HMOX1 protein] (PMID 30910607)
- 7-methyl-5-(1-((3-(trifluoromethyl)phenyl)acetyl)-2,3-dihydro-1H-indol-5-yl)-7H-pyrrolo(2,3-d)pyrimidin-4-amine inhibits the reaction [Rotenone results in increased expression of HSPA5 protein] (PMID 33137417)
- 7-methyl-5-(1-((3-(trifluoromethyl)phenyl)acetyl)-2,3-dihydro-1H-indol-5-yl)-7H-pyrrolo(2,3-d)pyrimidin-4-amine inhibits the reaction [Dibutyl Phthalate results in increased expression of NFE2L2 protein] (PMID 30910607)
- 7-methyl-5-(1-((3-(trifluoromethyl)phenyl)acetyl)-2,3-dihydro-1H-indol-5-yl)-7H-pyrrolo(2,3-d)pyrimidin-4-amine inhibits the reaction [Tunicamycin results in increased expression of SESN2 protein] (PMID 32740777)
- 7-methyl-5-(1-((3-(trifluoromethyl)phenyl)acetyl)-2,3-dihydro-1H-indol-5-yl)-7H-pyrrolo(2,3-d)pyrimidin-4-amine inhibits the reaction [Rotenone results in increased expression of SQSTM1 protein] (PMID 33137417)

Effects on cell and tissue processes:
- 7-methyl-5-(1-((3-(trifluoromethyl)phenyl)acetyl)-2,3-dihydro-1H-indol-5-yl)-7H-pyrrolo(2,3-d)pyrimidin-4-amine promotes the reaction [Dibutyl Phthalate results in increased apoptotic process], in Seminiferous Tubules, Germ Cells (PMID 30910607)
- 7-methyl-5-(1-((3-(trifluoromethyl)phenyl)acetyl)-2,3-dihydro-1H-indol-5-yl)-7H-pyrrolo(2,3-d)pyrimidin-4-amine promotes the reaction [Dibutyl Phthalate results in decreased ATP biosynthetic process], in Testis, Germ Cells (PMID 30910607)
- 7-methyl-5-(1-((3-(trifluoromethyl)phenyl)acetyl)-2,3-dihydro-1H-indol-5-yl)-7H-pyrrolo(2,3-d)pyrimidin-4-amine inhibits the reaction [perfluorooctane sulfonic acid results in decreased cellular metabolic process], in Lung, Epithelial Cells, Cell Line, Transformed (PMID 37955688)
- 7-methyl-5-(1-((3-(trifluoromethyl)phenyl)acetyl)-2,3-dihydro-1H-indol-5-yl)-7H-pyrrolo(2,3-d)pyrimidin-4-amine inhibits the reaction [Rotenone results in increased negative regulation of autophagy], in Myocytes, Cardiac, Cell Line, Transformed (PMID 33137417)
- 7-methyl-5-(1-((3-(trifluoromethyl)phenyl)acetyl)-2,3-dihydro-1H-indol-5-yl)-7H-pyrrolo(2,3-d)pyrimidin-4-amine inhibits the reaction [Rotenone results in increased PERK-mediated unfolded protein response], in Myocytes, Cardiac, Cell Line, Transformed (PMID 33137417)
- 7-methyl-5-(1-((3-(trifluoromethyl)phenyl)acetyl)-2,3-dihydro-1H-indol-5-yl)-7H-pyrrolo(2,3-d)pyrimidin-4-amine inhibits the reaction [Rotenone results in decreased protein lipidation involved in autophagosome assembly], in Myocytes, Cardiac, Cell Line, Transformed (PMID 33137417)
- 7-methyl-5-(1-((3-(trifluoromethyl)phenyl)acetyl)-2,3-dihydro-1H-indol-5-yl)-7H-pyrrolo(2,3-d)pyrimidin-4-amine promotes the reaction [Dibutyl Phthalate results in increased release of cytochrome c from mitochondria], in Testis, Germ Cells (PMID 30910607)
